References for Electrochemically Switchable Double-Gate Nanofluidic Logic Device as Biomimetic Ion Pumps (ES-DG-NF-IP) Family (TC 3.F.6)

Wu, M.Y., Z.Q. Li, G.L. Zhu, Z.Q. Wu, X.L. Ding, L.Q. Huang, R.J. Mo, and X.H. Xia. (2021). Electrochemically Switchable Double-Gate Nanofluidic Logic Device as Biomimetic Ion Pumps. ACS Appl Mater Interfaces 13: 32479-32485.